MNXR170609: reaction in the MetaNetX namespace

Reaction: AH2 + (9Z)-octadecenoate + O2 = A + (12R)-hydroxy-(9Z)-octadecenoate + H2O
Not balanced or not checked.
Compounds:
- AH2 (MNXM1105763; chebi:17499), H4*, charge 0, SMILES [H][*]([H])([H])[H]
- (9Z)-octadecenoate (MNXM1364393; chebi:30823), C18H33O2, charge -1, SMILES CCCCCCCC/C=C\CCCCCCCC(=O)[O-]
- O2 (MNXM735438; chebi:15379), O2, charge 0, SMILES O=O
- A (MNXM35; chebi:13193), H4*, charge 0, SMILES [H][*]([H])([H])[H]
- (12R)-hydroxy-(9Z)-octadecenoate (MNXM730616; chebi:91295), C18H33O3, charge -1, SMILES CCCCCC[C@@H](O)C/C=C\CCCCCCCC(=O)[O-]
- H2O (WATER; mnx:WATER), H2O, charge 0, SMILES [H]O[H]

The same reaction in each source database:
- Rhea 55956: (9Z)-octadecenoate + AH2 + O2 = (12R)-hydroxy-(9Z)-octadecenoate + A + H2O
